omega-hydroxytriacontanoate (Homo sapiens): relations recorded in HumanCyc
Pathway Commons derived these pairs by rule from the database's reactions. Any PMIDs belong to those reactions, and may not test the pair.

omega-hydroxytriacontanoate is used to produce adenosine 5'-monophosphate(2-).
omega-hydroxytriacontanoate reacts with coenzyme A(4-).